Pathway figure: Glucocorticoids Inhibit Wound Healing: Novel Mechanism of Action
Paper: Glucocorticoids Inhibit Wound Healing: Novel Mechanism of Action. Andrzej T. Slominski, et al. J Invest Dermatol. ;137(5):1012-1014. PMC5412951, F1
Automatic matches of the figure's words to Homo sapiens gene names (unchecked): GC, GSK3B, CTNNB1

Caption: (a) Cortisol, when applied topically, produced endogenously, or derived from the circulation, impairs wound healing by inhibiting keratinocyte proliferation and migration. Damage to the epidermal barrier as well as infection would activate the skin equivalent of the HPA axis (sHPA), and local steroidogenesis, as well, would stimulate 11 βHSD1. Inhibition of elements of sHPA, 11 βHSD1 activity, and stimulation of 11 βHSD2 activity are the potential pharmacological targets for therapy of difficult-to-heal wounds, especially in patients receiving GC. (b) In keratinocytes, GC were shown to activate the classic nuclear (GR) receptor, as well as the recently described membrane bound GR (mbGR) () and the mineralocorticoid receptor (MR) (). This novel pathway, triggered by binding of GC to mbGR, leads to activation of PKC, downregulation of GSK3-β, followed by stimulation of β-catenin and finally c-myc. Secondly, MR binds GC with equal strength as its natural ligand aldosterone; thus, excess GC results in constant activation of the receptor. Recent studies show that deactivation of mbGR or MR may prevent skin atrophy in patients treated with GC. Increased production of endogenous GC (cortisol) as a result of stimulation of sHPA and/or overexpression of 11 βHSD1 may also lead to delayed reepithelialization in wound healing, as well as age-related skin atrophy. Thus, the pathway of synthesis (steroidogenesis) and cortisol inactivation by 11 βHSD2 are potential targets for novel therapies. 11 βHSD1, 11 β-hydroxysteroid dehydrogenase type 1; 11 βHSD2, 11 β-hydroxysteroid dehydrogenase type 2; GC, glucocorticoid; GR, GC receptor; HPA, hypothalamo-pituitary-adrenal; PKC, protein kinase C.
